3,4,6-trichlorocatechol degradation (MetaCyc pathway; reactions matched in BKMS-react)

1. 3-oxoadipate + NADP+ = 2-maleylacetate + NADPH + H+
   enzyme: maleylacetate reductase (EC 1.3.1.32)
   note: NAD+ (see R02988); natural substrates
   ids: KEGG R02989; MetaCyc MALEYLACETATE-REDUCTASE-RXN; BRENDA BR36814
2. 3-oxoadipate + NAD+ = 2-maleylacetate + NADH + H+
   enzyme: maleylacetate reductase (EC 1.3.1.32)
   note: NADP+ (see R02989); natural substrates
   ids: KEGG R02988; MetaCyc MALEYLACETATE-REDUCTASE-RXN_WOP; BRENDA BR36814_WOP
3. 3,4,6-Trichlorocatechol + Oxygen <=> 2,3,5-Trichloro-cis,cis-muconate
   enzyme:  (EC 1.13.11);  (EC 1.13.11.M6)
   note: tcbC; natural substrates
   ids: KEGG R06833; MetaCyc RXN-9888
4. 2,5-Dichloro-carboxymethylenebut-2-en-4-olide + H2O <=> 2,5-Dichloro-4-oxohex-2-enedioate
   enzyme: carboxymethylenebutenolidase (EC 3.1.1.45) [Saccharomyces cerevisiae S288C YDL086W; Escherichia coli K-12 ysgA]
   note: tcbE; natural substrates
   ids: KEGG R06835; MetaCyc RXN-9890
5. 5-chloro-3-oxoadipate = 2-maleylacetate + chloride + H+
   enzyme: no enzyme assigned
   note: natural substrates
   ids: MetaCyc RXN-18362
6. 5-chloro-3-oxoadipate + NADP+ = 5-chloromaleylacetate + NADPH + H+
   enzyme: maleylacetate reductase (EC 1.3.1.32)
   note: natural substrates
   ids: MetaCyc RXN-9885
7. 5-chloro-3-oxoadipate + NAD+ = 5-chloromaleylacetate + NADH + H+
   enzyme: maleylacetate reductase (EC 1.3.1.32)
   note: natural substrates
   ids: MetaCyc RXN-9885_WOP
8. 2,5-dichloro-3-oxoadipate = 5-chloromaleylacetate + chloride + H+
   enzyme: no enzyme assigned
   note: natural substrates
   ids: MetaCyc RXN-18363
9. 2,5-dichloro-3-oxoadipate + NADP+ = 2,5-dichloromaleylacetate + NADPH + H+
   enzyme: maleylacetate reductase (EC 1.3.1.32)
   note: natural substrates
   ids: MetaCyc RXN-9891
10. 2,5-dichloro-3-oxoadipate + NAD+ = 2,5-dichloromaleylacetate + NADH + H+
   enzyme: maleylacetate reductase (EC 1.3.1.32)
   note: natural substrates
   ids: MetaCyc RXN-9891_WOP
11. 2,3,5-trichloro-cis,cis-muconate + H+ = 2-chloro-2-(2,4-dichloro-5-oxofuran-2-yl)acetate
   enzyme:  (EC 5.5.1)
   note: natural substrates
   ids: MetaCyc RXN-9889
12. 2-chloro-2-(2,4-dichloro-5-oxofuran-2-yl)acetate = 2,5-dichloro-trans-dienelactone + chloride + H+
   enzyme: no enzyme assigned
   note: natural substrates
   ids: MetaCyc RXN-17093
Gene names in square brackets are Swiss-Prot proteins with that EC number.